EC 7.1.1.9: cytochrome-c oxidase (BRENDA) (part 11 of 16)

Post-translational modification:
- thyroid hormone T3 regulates the expression of COX subunits by both transcriptional and posttranslational mechanism; Rattus norvegicus [Sheehan 2004]
- phospholipoprotein; Ipomoea batatas, eukaryota, Rattus norvegicus, Bos taurus [Maeshima 1987, Azzi 1980, Wikström 1979, Íblad 1989, Brunori 1987b, Merle 1982, Rascati 1979, Maeshima 1978]
- phospholipoprotein (0.037 mg/mg enzyme); Rattus norvegicus [Höchli 1978]
- phospholipoprotein (10-24% phospholipid); Bos taurus [Caughey 1976]
- phospholipoprotein (2-3.8% phospholipid); Saccharomyces cerevisiae [Caughey 1976]
- phospholipoprotein (approx. 0.012 mmol/mg protein); Thermus thermophilus [Fee 1986]
- phospholipoprotein (approx. 0.09-0.15 mmol/mg protein); Bacillus sp. PS3 [Fee 1986]
- phospholipoprotein (phospholipid content close to 20%); Saccharomyces cerevisiae, Bos taurus [Malmström 1979]
- phosphoprotein (cAMP-dependent tyrosine phosphorylation of subunit I inhibits cytochrome c oxidase activity); Bos taurus [Lee 2005]

Variants:
- CcO activity in cox19DLETA cells is less than 10% of wild-type levels; Saccharomyces cerevisiae [Rigby 2007]
- a strain lacking the Cox10 protein responsible for heme A synthesis, results in no expression of functional CytcO; Saccharomyces cerevisiae [Bjoerck 2017]
- an assembled complex IV is required to maintain the stability of complex I in a mouse cell line with suppressed expression of subunit 4 of complex IV; Mus musculus [Li 2007]
- C30A (is growth-compromised on glycerol/lactate. Is compromised in Cu(I) binding); Saccharomyces cerevisiae [Rigby 2007]
- C30A/C62A (is growth-compromised. Is more severely compromised than the single C30A mutant. Fails to accumulate in mitochondria. Is compromised in Cu(I) binding); Saccharomyces cerevisiae [Rigby 2007]
- C40A/C52A (is functional); Saccharomyces cerevisiae [Rigby 2007]
- D151Q/E152N (similar steady-state kinetic as wild-type); Cereibacter sphaeroides [Zhen 1999]
- D188Q/E189N (similar steady-state kinetic as wild-type); Cereibacter sphaeroides [Zhen 1999]
- D195N (decrease in activity, increase in Km); Cereibacter sphaeroides [Zhen 1999]
- D214N (decrease in activity, increase in Km); Cereibacter sphaeroides [Zhen 1999]
- D407A (similar properties as wild type, suggesting that D407 does not play a role in proton translocating); Cereibacter sphaeroides [Qian 1997]
- D407C (similar properties as wild type, suggesting that D407 does not play a role in proton translocating); Cereibacter sphaeroides [Qian 1997]
- D407N (similar properties as wild type, suggesting that D407 does not play a role in proton translocating); Cereibacter sphaeroides [Qian 1997]
- D485A (mutant enzyme is active, binds to Ca2+ reversibly, and exhibits the red shift in the heme a absorption spectrum upon Ca2+ binding for both reduced and oxidized states of heme a. Sodium ions reverse the Ca2+-induced red shift of heme a and dramatically decrease the rate of Ca2+ binding to the mutant enzyme. With the mutant enzyme, 1 Ca2+ competes with 1 Na+ for the binding site); Cereibacter sphaeroides [Lee 2002]
- D49N (the mutant shows increased Km and reduced kcat values compared to the wild type enzyme); Geobacillus thermodenitrificans [Kabashima 2010]
- D99N (the mutant shows strongly increased Km and reduced kcat values compared to the wild type enzyme); Geobacillus thermodenitrificans [Kabashima 2010]
- DELTAW121 (mutant of the soluble CuA domain, both the coordination structure of the CuA center and the secondary structure of the protein are changed significantly, the electron transfer activity with cytochrome c is inhibited severely); Paracoccus versutus [Song 2003]
- E101A (exhibits low activity and eliminates metal binding at this site. Significant activity is restored by adding lipophilic carboxylic compounds (arachidonic acid and cholic acid), but not by their non-carboxylic analogues); Cereibacter sphaeroides [Qin 2007]
- E101A (mutation in subunit II strongly reduces oxidase activity to 8%); Cereibacter sphaeroides [Tomson 2003]
- E101A/H96A (exhibits low activity and eliminates metal binding at this site. Significant activity is restored by adding lipophilic carboxylic compounds (arachidonic acid and cholic acid), but not by their non-carboxylic analogues. Activity is still inhibited by zinc, but this remaining inhibition is nearly eliminated by removal of subunit III); Cereibacter sphaeroides [Qin 2007]
- E101C (mutation in subunit II strongly reduces oxidase activity to 8%); Cereibacter sphaeroides [Tomson 2003]
- E101D (mutation in subunit II strongly reduces oxidase activity to 16%); Cereibacter sphaeroides [Tomson 2003]
- E101H (mutation in subunit II strongly reduces oxidase activity to 19%); Cereibacter sphaeroides [Tomson 2003]
- E101I (mutation in subunit II strongly reduces oxidase activity to 8%); Cereibacter sphaeroides [Tomson 2003]
- E101N (mutation in subunit II strongly reduces oxidase activity to 17%); Cereibacter sphaeroides [Tomson 2003]
- E101Q (mutation in subunit II strongly reduces oxidase activity to 14%); Cereibacter sphaeroides [Tomson 2003]
- E10A (the mutant shows 50% of wild type activity); Cereibacter sphaeroides [Hiser 2013]
- E116Q (the mutant shows slightly reduced Km and strongly reduced kcat values compared to the wild type enzyme); Geobacillus thermodenitrificans [Kabashima 2010]
- E139Q (the mutant shows increased Km and slightly increased kcat values compared to the wild type enzyme); Geobacillus thermodenitrificans [Kabashima 2010]
- E148Q (decrease in activity, increase in Km); Cereibacter sphaeroides [Zhen 1999]
- E157Q (decrease in activity, increase in Km); Cereibacter sphaeroides [Zhen 1999]
- E54A/D485A (inactive mutant enzyme does not assemble normally); Cereibacter sphaeroides [Lee 2002]
- E54L (inactive mutant enzyme does not assemble normally); Cereibacter sphaeroides [Lee 2002]
- E54L/D485A/Q61L (inactive mutant enzyme does not assemble normally); Cereibacter sphaeroides [Lee 2002]
- E54L/Q61L (inactive mutant enzyme does not assemble normally); Cereibacter sphaeroides [Lee 2002]
- E64Q (the mutant shows increased Km and kcat values compared to the wild type enzyme); Geobacillus thermodenitrificans [Kabashima 2010]
- E66Q (the mutant shows increased Km and kcat values compared to the wild type enzyme); Geobacillus thermodenitrificans [Kabashima 2010]
- E68Q (the mutant shows increased Km and reduced kcat values compared to the wild type enzyme); Geobacillus thermodenitrificans [Kabashima 2010]
- E84Q (the mutant shows increased Km and reduced kcat values compared to the wild type enzyme); Geobacillus thermodenitrificans [Kabashima 2010]
- G6930A (nonsense mutation in the mitochondrially encoded complex IV subunit 1 gene, which causes a disruption in the assembly and defective activity of complex VI); Homo sapiens [Li 2007]
- H260N (mutant of CuA center, the rate constant for the intramolecular electron transfer from heme c to CuA is decreased from 40000 per s for the wild-type enzyme to 11000 for the mutant enzyme, the rate constant for intracomplex electron transfer from CuA to heme a is decreased from 90000 per s for wild-type enzyme to 45 per s for the mutant. The rate constant for the reverse reaction, heme A to CuA, is 180 per s for the mutant enzyme, compared to 17000 for the wild-type enzyme. The redox potential of CuA is increased by 90 mV relative to hemeA); Cereibacter sphaeroides [Wang 2002]
- H26A (is able to propagate on glycerol/lactate medium); Saccharomyces cerevisiae [Rigby 2007]
- H26A/C30A (is growth-compromised. Fails to accumulate in mitochondria. Is compromised in Cu(I) binding); Saccharomyces cerevisiae [Rigby 2007]
- H300A (mutation in subunit I increases oxidase activity to 111%); Cereibacter sphaeroides [Tomson 2003]
- I347Q (16% activity compared to the wild type enzyme); Paracoccus denitrificans [Ji 2010]
- K362M (enzyme with mutation in subunit I is inactive); Cereibacter sphaeroides [Tomson 2003]
- K362M (inactive); Cereibacter sphaeroides [Svahn 2014]
- L100AV (mutation in subunit II increases oxidase turnover to 45%); Cereibacter sphaeroides [Tomson 2003]
- M263L (mutant of CuA center, the rate constant for the intramolecular electron transfer from heme c to CuA is decreased from 40000 per s for the wild-type enzyme to 16000 for the mutant enzyme, the rate constant for intracomplex electron transfer from CuA to heme a is decreased from 90000 per s for wild-type enzyme to 4000 per s for the mutant. The rate constant for the reverse reaction, hemeA to CuA, is 66000 per s for the mutant enzyme, compared to 17000 for the wild-type enzyme. The redox potential of CuA is increased by 120 mV relative to hemeA); Cereibacter sphaeroides [Wang 2002]
- N139C (in this mutants, proton back leakage through the D-channel is kinetically favored over proton pumping due to the loss of a kinetic gate in the N139 region); Cereibacter sphaeroides [Liang 2017]
- N139L (in this mutant, the bulky L139 side chain inhibits timely reprotonation of E286 through the D-channel, which impairs both proton pumping and the chemical reaction); Cereibacter sphaeroides [Liang 2017]
- N139T (in this mutants, proton back leakage through the D-channel is kinetically favored over proton pumping due to the loss of a kinetic gate in the N139 region); Cereibacter sphaeroides [Liang 2017]
- Q61A (mutant enzyme is active and retains tighly bound Ca2+); Cereibacter sphaeroides [Lee 2002]
- Q61L (mutant enzyme is active and retains tighly bound Ca2+); Cereibacter sphaeroides [Lee 2002]
- R473Q (16% activity compared to the wild type enzyme); Paracoccus denitrificans [Ji 2010]
- R474Q (41% activity compared to the wild type enzyme); Paracoccus denitrificans [Ji 2010]
- R54M (low turnover number, changes in spectral properties of heme a, lowered midpoint redox potential, electron transfer from CuA to heme a is impaired); Paracoccus denitrificans [Jasaitis 2001]
- R63T (is nonfunctional even when expressed as an IM-tethered Cox19 fusion); Saccharomyces cerevisiae [Rigby 2007]
- S200V/S201V (in the double mutant, the proton affinity of E286 is increased, which slows down both proton pumping and the chemical catalysis); Cereibacter sphaeroides [Liang 2017]
- S299A (mutation in subunit I reduces oxidase activity to 45%); Cereibacter sphaeroides [Tomson 2003]
- S299E (partly active mutant); Cereibacter sphaeroides [Svahn 2014]
- T50A (90% activity compared to the wild type enzyme); Paracoccus denitrificans [Ji 2010]
- T50N (50% activity compared to the wild type enzyme); Paracoccus denitrificans [Ji 2010]
- V279I (50% activity compared to the wild type enzyme); Paracoccus denitrificans [Ji 2010]
- W104V (mutation in subunit II reduces oxidase activity to 45%); Cereibacter sphaeroides [Tomson 2003]
- W105A (mutation in subunit II reduces oxidase activity to 50%); Cereibacter sphaeroides [Tomson 2003]
- W121L (mutant of the soluble CuA domain, both the coordination structure of the CuA center and the secondary structure of the protein are changed significantly, the electron transfer activity with cytochrome c is inhibited severely); Paracoccus versutus [Song 2003]
- W121Y (mutant of the soluble CuA domain, stability decreases compared with the wild-type enzyme. The mutant keeps the same secondary structure as the wild-type protein, but can only transfer electrons with cytochrome c at a rate of one-seventh-fold); Paracoccus versutus [Song 2003]
- W143A (similar copper/Fe ratios as wild-type); Cereibacter sphaeroides [Zhen 1999]
- W143F (similar copper/Fe ratios as wild-type); Cereibacter sphaeroides [Zhen 1999]
- Y339F (64% activity compared to the wild type enzyme); Paracoccus denitrificans [Ji 2010]
- Y406F (40% activity compared to the wild type enzyme); Paracoccus denitrificans [Ji 2010]

Subunits:
- 13 different subunits in 1/1 stoichoimetric amounts; Gallus gallus, Homo sapiens, Rattus norvegicus, Sus scrofa, Bos taurus, Cervidae, Martes foina [Kadenbach 1986]
- I, II, III, IV, V, x * 39000 + x * 33500 + x * 26000 + x * 20000 + x * 5700, probably 2 more small subunits, SDS-PAGE; Ipomoea batatas [Maeshima 1987, Maeshima 1978]
- approx. 10 different subunits after 2D gel electrophoresis; Crithidia fasciculata [Speijer 1996]
- brain enzyme from swayback-diseased animals is deficient of subunits II, III and IV; Ovis aries [Alleyne 1999]
- composed of more than 10 different protein subunits; Arabidopsis thaliana [Millar 2004]
- definitions of functional unit; Bos taurus [Brunori 1987b]
- differences in small subunit composition depending on source of enzyme; Bos taurus [Sinjorgo 1987a]
- dilution of the purified protein causes dissociation of the dimer to the monomer. When the pH is raised to 7.4 or 8.5, the protein also shifts from the dimer to the monomer. In solution, CcO is in an equilibrium state between the dimer and monomer; Bos taurus [Shinzawa-Itoh 2019]
- enzyme complex contains eleven rather than twelve subunits; Saccharomyces cerevisiae [Geier 1995]
- enzyme complex of 13 polypeptide components; Mammalia [Capaldi 1990a]
- enzyme complex of 7 polypeptide components; Dictyostelium discoideum [Capaldi 1990a]
- enzyme complex of 9 polypeptide components; Saccharomyces cerevisiae [Capaldi 1990a]
- fetal enzyme complex differs from adult heart complex by migration differences of subunits VIa and VIII; Rattus norvegicus [Schagger 1995]
- hydrophilic domains of COX subunit III are conformationally linked to the electron transfer function of the enzyme in subunit I and II. Subunit III may serve as a regulatory subunit for COX electron transfer and proton pumping activities; Bos taurus [Jeannine Lincoln 2003]
- it is suggested that the mitochondrial encoded subunits I, II and III are the catalytic core of the enzyme; eukaryota [Capaldi 1990b]
- liver enzyme, 1/1 stoichiometry of subunits; Rattus norvegicus [Kadenbach 1981]
- mitochondrial cytochrome oxidase c tends to be a dimer; eukaryota [Saraste 1990]
- overview nomenclature systems; Saccharomyces cerevisiae [Azzi 1980]
- proposed folding patterns of subunits; Mammalia, Saccharomyces cerevisiae [Capaldi 1990a, Capaldi 1983]
- role of subunit III in the mechanism of the proton pump; Bos taurus [Brunori 1987a]
- separation of subunits; Bos taurus [Robinson 1990]
- sequence alignments of subunits I, II and III of various eukaryotic and prokaryotic organisms; Bos taurus [Saraste 1990]
- subunit analysis by reverse phase HPLC; Bos taurus [Robinson 1990]
- subunit arrangement; Bos taurus [Capaldi 1983]
- subunit structure, arrangement of subunits in enzyme complex; Bos taurus [Capaldi 1983]
- x * 12233, MALDI-TOF, x * 12236, calculated; Homo sapiens [Rodriguez-Roldan 2006]
- x * 12723, MALDI-TOF, x * 12724, calculated; Arabidopsis thaliana [Rodriguez-Roldan 2006]
- x * 30500 + x * 25500 + x * 12200 + x * 9500, SDS-PAGE; Rhodopseudomonas palustris [King 1976]
- x * 32000 + x * 23000, SDS-PAGE; Starkeya novella [Ludwig 1987, Yamanaka 1980]
- x * 39000 + x * 28000, SDS-PAGE; Nitrosomonas europaea [Numata 1989]
- x * 42000 + x * 36000 + x * 24000, SDS-PAGE; Pseudomonas stutzeri [Xie 2014]
- x * 45000 + x * 37000 + x * 35000, SDS-PAGE; Cereibacter sphaeroides [Azzi 1986, Gennis 1982]
- x * 47000 + x * 31000 + x * 19000, SDS-PAGE; Micrococcus luteus [Artzabatov 1987]
- x * 50000 + x * 30000, SDS-PAGE; Pseudomonas sp. [Fukumori 1985]
- x * 55000 + x * 29500 + x * 19000 + x * 13000 + x * 11000 + x * 5700, homolog to eukaryotic subunit III is lost during purification, SDS-PAGE; Dictyostelium discoideum [Bisson 1985]
- dimer; Bacillus subtilis, Paracoccus denitrificans, Thermus thermophilus, Nitrobacter winogradskyi [Ludwig 1987, Ludwig 1980, Hon-nami 1980]
- dimer (1 * 22000-26000 + 1 * 14000-17000, SDS-PAGE, immunoblotting); Synechocystis sp. [Peschek 1988]
- dimer (1 * 23000 + 1 * 32000, SDS-PAGE); Starkeya novella [Ludwig 1987, Ludwig 1980, Yamanaka 1980]
- dimer (1 * 30000 + 1 * 50000, SDS-PAGE); Pseudomonas sp. [Fukumori 1985]
- dimer (1 * 39000 + 1 * 28000, SDS-PAGE); Nitrosomonas europaea [Numata 1989]
- dimer (1 * 40000 + 1 * 27000, SDS-PAGE); Nitrobacter winogradskyi [Yamanaka 1988]
- dimer (1 * 45000 + 1 * 28000, SDS-PAGE); Paracoccus denitrificans [Ludwig 1987]
- dimer (1 * 46000-55000 + 1 * 29000-32000, SDS-PAGE, immunoblotting); Synechococcus elongatus PCC 7942 = FACHB-805 [Peschek 1988]
- dimer (1 * 48000-49000 + 1 * 36000, SDS-PAGE, immunoblotting); Trichormus variabilis [Peschek 1988]
- dimer (1 * 49000-50000 + 1 * 42000-43000, SDS-PAGE, immunoblotting); Leptolyngbya boryana [Peschek 1988]
- dimer (1 * 50000 + 1 * 33000, SDS-PAGE); Nitrosomonas europaea [Yamazaki 1985]
- dimer (1 * 51000 + 1 * 31000, SDS-PAGE, Ferguson plot); Nitrobacter winogradskyi [Ludwig 1987, Yamanaka 1981]
- dimer (1 * 54000 + 1 * 32000, SDS-PAGE); Micrococcus luteus [Heinz 1994]
- dimer (1 * 55000 + 1 * 32000, SDS-PAGE); Synechococcus elongatus PCC 7942 = FACHB-805 [Peschek 1989]
- dimer (1 * 55000 + 1 * 32000, SDS-PAGE, immunoblotting); Synechococcus elongatus PCC 7942 = FACHB-805 [Peschek 1989]
- dimer (1 * 55000 + 1 * 33000, SDS-PAGE); Thermus thermophilus [Buse 1989, Fee 1980]
- dimer (1 * 55000 or 71000 + 1 * 33000, SDS-PAGE); Thermus thermophilus [Ludwig 1987, Fee 1986]
- dimer (1 * 58000 + 1 * 26000, 58000 Da band may be composed of 2 subunits of the cb-type oxidase, the 26000 Da subunit may be a heme c bearing diheme or mono-heme of the enzyme, SDS-PAGE); Helicobacter pylori [Tsukita 1999]
- dimer (1 * 71000 + 1 * 34000, subunit I shows anomalous behaviour on SDS-PAGE, Ferguson plot); Thermus thermophilus [Hon-nami 1984]
- dimer (1 * 71600 + 1 * 34300, densitometric scan); Bacillus subtilis [Henning 1995]
- dimer (2 * 43000, SDS-PAGE, 0.5% 2-mercaptoethanol); Erythrobacter longus [Fukumori 1987]
- dimer (2 subunits, analogous to subunits I and II of eukaryotes); Paracoccus denitrificans [Brunori 1987a]
- dimer (CuCox19 and apoCox19, sedimentation equilibrium); Saccharomyces cerevisiae [Rigby 2007]
- heterotrimer (1 * 60371 + 1 * 17074 + 1 * 5976, calculated from amino acid sequence); Geobacillus thermodenitrificans [Kabashima 2010]
- homodimer; Drosophila melanogaster [Ren 2010]
- homodimer (2 * 35000, SDS-PAGE); Arabidopsis thaliana [Radin 2015]
- homotrimer (3 * 33900, calculated from sequence); Streptomyces viridochromogenes [Trubitsina 2015]
- homotrimer (3 * 39000, SDS-PAGE after boiling); Streptomyces viridochromogenes [Trubitsina 2015]
- monomer; Thermus thermophilus, Cereibacter sphaeroides, Saccharomyces cerevisiae [Ludwig 1987, Cvetkov 2007, Braun 2009]
- monomer (1 * 65000, b heme); Rhodobacter capsulatus [Ludwig 1987]
- monomer (1 210000, calculated from sequence); Bos taurus [Shinzawa-Itoh 2019]
- oligomer; Mammalia, Bacteria, eukaryota, Saccharomyces cerevisiae, Bos taurus, Neurospora crassa, Mus musculus [Capaldi 1990b, Capaldi 1983, Kadenbach 1981, Wikström 1981, Azzi 1980, Brunori 1987b, Saraste 1990, Arciello 2010]
- oligomer (I, II, III, IV, V, VI, VII, 1 * 34000 + 1 * 23000 + 1* 20000 + 1 * 17500 + 1 * 13000 + 1 * 10000 + 1 * 6000, SDS-PAGE); Sphyrna lewini [Wilson 1980]
- oligomer (I, II, III, IV, V, VI, VII, 1 * 35100 + 1 * 23100 + 1* 21300 + 1 * 17900 + 1 * 11600 + 1 * 8750 + 1 * 4600, possibly multiple subunits at position VII, SDS-PAGE); Squalus acanthias [Wilson 1980]
- oligomer (I, II, III, IV, V, VI, VII, 1 * 40000 + 1 * 29000 + 1 * 21000 + 1 * 18000 + 1 * 14000 + 1 * 12000 + 1 * 9000, proposed subunit composition, stoichiometry); Neurospora crassa [Wikström 1981]
- oligomer (I, II, III, IV, V, VI, VII, 1 * 43600 + 1 * 20100 + 1* 18000 + 1 * 13700 + 1 * 8800 + 1 * 5600 + 1 * 3700, SDS-PAGE); Homo sapiens [Azzi 1980]
- oligomer (I, II, III, IV, Va, Vb, VIa, VIb, VIc, VIIa, VIIb, VIIc, VIII, 1 * 56993 + 1 * 26049 + 1 * 29918 + 1 * 17153 + 1 * 12436 + 1 * 10670 + 1 * 9419 + 1 * 10068 + 1 * 8480 + 1 * 5441 + 1 * 6244 + 1 * 6350 + 1 * 4962, heart, 13 subunits, nomenclature system of subunits according to Kadenbach et. al, BRENDA reference 396096 (PubMed-ID 6303162), and literature cited therein, other nomenclature systems, amino acid sequences); Bos taurus [Capaldi 1983, Kadenbach 1981, Azzi 1980, Brunori 1987b, Saraste 1990]
- oligomer (cytochrome c oxidase is composed by 13 subunits); Rattus norvegicus [Cannino 2009]
- oligomer (mitochondrial COX consists of up to 13 subunits); Homo sapiens [Bundschuh 2009]
- trimer; Paracoccus denitrificans, Bacillus subtilis, Thermus thermophilus [Poole 1983, Ludwig 1987, Fee 1986]

References:
[Maeshima 1987] Maeshima, M.; Hattori, T.; Asahi, T. Purification of complexes II and IV from plant mitochondria (1987), Methods Enzymol., 148, 491-501.
[Poole 1983] Poole, R.K. Bacterial cytochrome oxidases. A structurally and functionally diverse group of electron-transfer proteins (1983), Biochim. Biophys. Acta, 726, 205-243.
[Capaldi 1990a] Capaldi, R.A. Structure and assembly of cytochrome c oxidase (1990), Arch. Biochem. Biophys., 280, 252-262.
[Capaldi 1990b] Capaldi, R.A. Structure and function of cytochrome c oxidase (1990), Annu. Rev. Biochem., 59, 569-596.
[Brunori 1987a] Brunori, M.; Antonini, G.; Malatesta, F.; Sarti, P.; Wilson, M.T. Cytochrome-c oxidase. Subunit structure and proton pumping (1987), Eur. J. Biochem., 169, 1-8.
[Ludwig 1987] Ludwig, B. Cytochrome c oxidase in prokaryotes (1987), FEMS Microbiol. Rev., 46, 41-56.
[Capaldi 1983] Capaldi, R.A.; Malatesta, F.; Darley-Usmar, V.M. Structure of cytochrome c oxidase (1983), Biochim. Biophys. Acta, 726, 135-148.
[Kadenbach 1981] Kadenbach, B.; Merle, P. On the function of multiple subunits of cytochrome c oxidase from higher eukaryotes (1981), FEBS Lett., 135, 1-11.
[Wikström 1981] Wikström, M.; Krab, K.; Saraste, M. Proton-translocating cytochrome complexes (1981), Annu. Rev. Biochem., 50, 623-655.
[Azzi 1980] Azzi, A. Cytochrome c oxidase. Towards a clarification of its structure, interactions and mechanism (1980), Biochim. Biophys. Acta, 594, 231-252.
[Ludwig 1980] Ludwig, B. Heme aa3-type cytochrome c oxidases from bacteria (1980), Biochim. Biophys. Acta, 594, 177-189.
[Malmström 1979] Malmström, B.G. Cytochrome c oxidase. Structure and catalytic activity (1979), Biochim. Biophys. Acta, 549, 281-303.
[Wikström 1979] Wikström, M.; Krab, K. Proton-pumping cytochrome c oxidase (1979), Biochim. Biophys. Acta, 549, 177-222.
[Caughey 1976] Caughey, W.S.; Wallace, W.J.; Volpe, J.A.; Yoshikawa, S. Cytochrome c oxidase (1976), The Enzymes, 3rd Ed. (Boyer, P. D. , ed. ), 13, 299-344.
[Robinson 1990] Robinson, N.C.; Dale, M.P.; Talbert, L.H. Subunit analysis of bovine cytochrome c oxidase by reverse phase high performance liquid chromatography (1990), Arch. Biochem. Biophys., 281, 239-244.
[Íblad 1989] Íblad, M.; Selin, E.; Malmström, B.; Strid, L.; Aasa, R.; Malmström, B.G. Analytical characterization of cytochrome oxidase preparations with regard to metal and phospholipid contents, peptide composition and catalytic activity (1989), Biochim. Biophys. Acta, 975, 267-270.
[Buse 1989] Buse, G.; Hensel, S.; Fee, J.A. Evidence for cytochrome oxidase subunit I and a cytochrome c subunit II fused protein in the cytochrome c1aa3 of Thermus thermophilus. How old is cytochrome oxidase? (1989), Eur. J. Biochem., 181, 261-268.
[Yamanaka 1988] Yamanaka, T.; Fukumori, Y. The nitrite oxidizing system of Nitrobacter winogradskyi (1988), FEMS Microbiol. Rev., 54, 259-270.
[Peschek 1988] Peschek, G.A.; Molitor, V.; Trnka, M.; Wastyn, M.; Erber, W. Characterization of cytochrome-c oxidase in isolated and purified plasma and thylakoid membranes from cyanobacteria (1988), Methods Enzymol., 167, 437-449.
[Peschek 1989] Peschek, G.A.; Wastyn, M.; Trnka, M.; Molitor, V.; Fry, I.V.; Packer, L. Characterization of the cytochrome c oxidase in isolated and purified plasma membranes from the cyanobacterium Anacystis nidulans (1989), Biochemistry, 28, 3057-3063.
[Numata 1989] Numata, M.; Yamazaki, T.; Fukumori, Y.; Yamanaka, T. Some properties of Nitrosomonas europaea cytochrome c oxidase (aa3-type) which lacks CuA (1989), J. Biochem., 105, 245-248.
[Fee 1986] Fee, J.A.; Kuila, D.; Mather, M.W.; Yoshida, T. Respiratory proteins from extremely thermophilic, aerobic bacteria (1986), Biochim. Biophys. Acta, 853, 153-185.
[Fukumori 1987] Fukumori, Y.; Watanabe, K.; Yamanaka, T. Cytochrome aa3 from the aerobic photoheterotroph Erythrobacter longus: purification, and enzymatic and molecular features (1987), J. Biochem., 102, 777-784.
[Brunori 1987b] Brunori, M.; Antonini, G.; Malatesta, F.; Sarti, P.; Wilson, M.T. Structure and function of cytochrome oxidase: a second look (1987), Adv. Inorg. Biochem., 7, 93-154.
[Artzabatov 1987] Artzabatov, V.; Muller, M.; Azzi, A. Isolation and partial characterization of the cytochrome c oxidase of Micrococcus luteus (lysodeikticus) (1987), Arch. Biochem. Biophys., 257, 476-480.
[Sinjorgo 1987a] Sinjorgo, K.M.C.; Durak, I.; Dekker, H.L.; Edel, C.M.; Hakvoort, T.B.M.; van Gelder, B.F.; Muijsers, A.O. Bovine cytochrome c oxidases, purified from heart, skeletal muscle, liver and kidney, differ in the small subunits but show the same reaction kinetics with cytochrome c (1987), Biochim. Biophys. Acta, 893, 251-258.
[Azzi 1986] Azzi, A.; Gennis, R.B. Purification of the aa3-type cytochrome-c oxidase from Rhodopseudomonas sphaeroides (1986), Methods Enzymol., 126, 138-145.
[Kadenbach 1986] Kadenbach, B.; Stroh, A.; Ungibauer, M.; Kuhn-Nentwig, L.; Buge, U.; Jarausch, J. Isozymes of cytochrome-c oxidase: characterization and isolation from different tissues (1986), Methods Enzymol., 126, 32-45.
[Yamazaki 1985] Yamazaki, T.; Fukumori, Y.; Yamanaka, T. Cytochrome a1 of Nitrosomonas europaea resemble aa3-type cytochrome c oxidase in many respects (1985), Biochim. Biophys. Acta, 810, 174-183.
[Bisson 1985] Bisson, R.; Schiavo, G.; Papini, E. Cytochrome c oxidase from the slime mold Dictyostelium discoideum: purification and characterization (1985), Biochemistry, 24, 7845-7852.
[Fukumori 1985] Fukumori, Y.; Nakayama, K.; Yamanaka, T. Cytochrome c oxidase of Pseudomonas AM 1: purification, and molecular and enzymatic properties (1985), J. Biochem., 98, 493-499.
[Hon-nami 1984] Hon-nami, K.; Oshima, T. Purification and characterization of cytochrome c oxidase from Thermus thermophilus HB8 (1984), Biochemistry, 23, 454-460.
[Merle 1982] Merle, P.; Kadenbach, B. Kinetic and structural differences between cytochrome c oxidases from beef liver and heart (1982), Eur. J. Biochem., 125, 239-244.
[Gennis 1982] Gennis, R.B.; Casey, R.P.; Azzi, A.; Ludwig, B. Purification and characterization of the cytochrome c oxidase from Rhodopseudomonas sphaeroides (1982), Eur. J. Biochem., 125, 189-195.
[Yamanaka 1981] Yamanaka, T.; Kamita, Y.; Fukumori, Y. Molecular and enzymatic properties of cytochrome aa3-type terminal oxidase derived from Nitrobacter agilis (1981), J. Biochem., 89, 265-273.
[Yamanaka 1980] Yamanaka, T.; Fujii, K. Cytochrome a-type terminal oxidase derived from Thiobacillus novellus. Molecular and enzymatic properties (1980), Biochim. Biophys. Acta, 591, 53-62.
[Wilson 1980] Wilson, M.T.; Lalla-Maharajh, W.; Darley-Usmar, V.; Bonaventura, J.; Bonaventura, C.; Brunori, M. Structural and functional properties of cytochrome c oxidases isolated from sharks (1980), J. Biol. Chem., 255, 2722-2728.
[Fee 1980] Fee, J.A.; Choc, M.G.; Findling, K.L.; Lorence, R.; Yoshida, T. Properties of a copper-containing cytochrome c1aa3 complex: a terminal oxidase of the extreme thermophile Thermus thermophilus HB8 (1980), Proc. Natl. Acad. Sci. USA, 77, 147-151.
[Hon-nami 1980] Hon-nami, K.; Oshima, T. Cytochrome oxidase from an extreme thermophile. Thermus thermophilus HB8 (1980), Biochem. Biophys. Res. Commun., 92, 1023-1029.
[Rascati 1979] Rascati, R.J.; Parsons, P. Purification and characterization of cytochrome c oxidase from rat liver mitochondria (1979), J. Biol. Chem., 254, 1586-1593.
[Höchli 1978] Höchli, L.; Hackenbrock, C.R. Cytochrome c oxidase from rat liver mitochondria: purification and characterization (1978), Biochemistry, 17, 3712-3719.
[Maeshima 1978] Maeshima, M.; Asahi, T. Purification and characterization of sweet potato cytochrome c oxidase (1978), Arch. Biochem. Biophys., 187, 423-430.
[King 1976] King, M.T.; Drews, G. Isolation and partial characterization of the cytochrome oxidase from Rhodopseudomonas palustris (1976), Eur. J. Biochem., 68, 5-12.
[Saraste 1990] Saraste, M. Structural features of cytochrome oxidase (1990), Q. Rev. Biophys., 23, 331-366.
[Heinz 1994] Heinz, G.; Dose, K.; Nawroth, T. Purification of a cytochrome aa3 terminal oxidase from protoplast membrane vesicles of Micrococcus luteus (1994), FEMS Microbiol. Lett., 124, 173-178.
[Henning 1995] Henning, W.; Vo, L.; Albanese, J.; Hill, B.C. High-yield purification of cytochrome aa3 and cytochrome caa3 oxidases from Bacillus subtilis plasma membranes (1995), Biochem. J., 309, 279-283.
[Geier 1995] Geier, B.M.; Schagger, H.; Ortwein, C.; Link, T.A.; Hagen, W.R.; Brandt, U.; Von Jagow, G. Kinetic properties and ligand binding of the eleven-subunit cytochrome-c oxidase from Saccharomyces cerevisiae isolated with a novel large-scale purification method (1995), Eur. J. Biochem., 227, 296-302.
[Schagger 1995] Schagger, H.; Noack, H.; Halangk, W.; Brandt, U.; von Jagow, G. Cytochrome-c oxidase in developing rat heart. Enzymic properties and amino-terminal sequences suggest identity of the fetal heart and the adult liver isoform (1995), Eur. J. Biochem., 230, 235-241.
[Speijer 1996] Speijer, D.; Muijsers, A.O.; Dekker, H.; de Haan, A.; Breek, C.K.; Albracht, S.P.; Benne, R. Purification and characterization of cytochrome c oxidase from the insect trypanosomatid Crithidia fasciculata (1996), Mol. Biochem. Parasitol., 79, 47-59.
[Qian 1997] Qian, J.; Shi, W.; Pressler, M.; Hoganson, C.; Mills, D.; Babcock, G.T.; Ferguson-Miller, S. Aspartate-407 in Rhodobacter sphaeroides cytochrome c oxidase is not required for proton pumping or manganese binding (1997), Biochemistry, 36, 2539-2543.
[Alleyne 1999] Alleyne, T.; Joseph, J.; Lalla, A.; Sampson, V.; Adogwa, A. Cytochrome-c oxidase isolated from the brain of swayback-diseased sheep displays unusual structure and uncharacteristic kinetics (1999), Mol. Chem. Neuropathol., 34, 233-247.
[Tsukita 1999] Tsukita, S.; Koyanagi, S.; Nagata, K.; Koizuka, H.; Akashi, H.; Shimoyama, T.; Tamura, T.; Sone, N. Characterization of a cb-type cytochrome c oxidase from Helicobacter pylori (1999), J. Biochem., 125, 194-201.
[Zhen 1999] Zhen, Y.; Hoganson, C.W.; Babcock, G.T.; Ferguson-Miller, S. Definition of the interaction domain for cytochrome c on cytochrome c oxidase. I. Biochemical, spectral, and kinetic characterization of surface mutants in subunit ii of Rhodobacter sphaeroides cytochrome aa(3) (1999), J. Biol. Chem., 274, 38032-38041.
[Jasaitis 2001] Jasaitis, A.; Backgren, C.; Morgan, J.E.; Puustinen, A.; Verkhovsky, M.I.; Wikstroem, M. Electron and Proton Transfer in the Arginine-54-Methionine Mutant of Cytochrome c Oxidase from Paracoccus denitrificans (2001), Biochemistry, 40, 5269-5274.
[Sheehan 2004] Sheehan, T.E.; Kumar, P.A.; Hood, D.A. Tissue-specific regulation of cytochrome c oxidase subunit expression by thyroid hormone (2004), Am. J. Physiol., 286, E968-E974.
[Jeannine Lincoln 2003] Jeannine Lincoln, A.; Donat, N.; Palmer, G.; Prochaska, L.J. Site-specific antibodies against hydrophilic domains of subunit III of bovine heart cytochrome c oxidase affect enzyme function (2003), Arch. Biochem. Biophys., 416, 81-91.
[Wang 2002] Wang, K.; Geren, L.; Zhen, Y.; Ma, L.; Ferguson-Miller, S.; Durham, B.; Millett, F. Mutants of the CuA site in cytochrome c oxidase of Rhodobacter sphaeroides: II. Rapid kinetic analysis of electron transfer (2002), Biochemistry, 41, 2298-2304.
[Lee 2002] Lee, A.; Kirichenko, A.; Vygodina, T.; Siletsky, S.A.; Das, T.K.; Rousseau, D.L.; Gennis, R.; Konstantinov, A.A. Ca2+-binding site in Rhodobacter sphaeroides cytochrome c oxidase (2002), Biochemistry, 41, 8886-8898.
[Tomson 2003] Tomson, F.L.; Morgan, J.E.; Gu, G.; Barquera, B.; Vygodina, T.V.; Gennis, R.B. Substitutions for glutamate 101 in subunit II of cytochrome c oxidase from Rhodobacter sphaeroides result in blocking the proton-conducting K-channel (2003), Biochemistry, 42, 1711-1717.
[Lee 2005] Lee, I.; Salomon, A.R.; Ficarro, S.; Mathes, I.; Lottspeich, F.; Grossman, L.; Hüttemann, M. cAMP-dependent tyrosine phosphorylation of subunit I inhibits cytochrome c oxidase activity (2005), J. Biol. Chem., 280, 6094-6110.
[Millar 2004] Millar, A.H.; Eubel, H.; Jansch, L.; Kruft, V.; Heazlewood, J.L.; Braun, H.P. Mitochondrial cytochrome c oxidase and succinate dehydrogenase complexes contain plant specific subunits (2004), Plant Mol. Biol., 56, 77-90.
[Song 2003] Song, A.X.; Li, L.Z.; Yu, T.; Chen, S.M.; Huang, Z.X. Role of tryptophan 121 in the soluble CuA domain of cytochrome c oxidase: structure and electron transfer studies (2003), Protein Eng., 16, 435-441.
[Rodriguez-Roldan 2006] Rodriguez-Roldan, V.; Garcia-Heredia, J.M.; Navarro, J.A.; Hervas, M.; De la Cerda, B.; Molina-Heredia, F.P.; De la Rosa, M.A. A comparative kinetic analysis of the reactivity of plant, horse, and human respiratory cytochrome c towards cytochrome c oxidase (2006), Biochem. Biophys. Res. Commun., 346, 1108-1113.
[Qin 2007] Qin, L.; Mills, D.A.; Hiser, C.; Murphree, A.; Garavito, R.M.; Ferguson-Miller, S.; Hosler, J. Crystallographic location and mutational analysis of Zn and Cd inhibitory sites and role of lipidic carboxylates in rescuing proton path mutants in cytochrome c oxidase (2007), Biochemistry, 46, 6239-6248.
[Rigby 2007] Rigby, K.; Zhang, L.; Cobine, P.A.; George, G.N.; Winge, D.R. characterization of the cytochrome c oxidase assembly factor Cox19 of Saccharomyces cerevisiae (2007), J. Biol. Chem., 282, 10233-10242.
[Li 2007] Li, Y.; DAurelio, M.; Deng, J.H.; Park, J.S.; Manfredi, G.; Hu, P.; Lu, J.; Bai, Y. An assembled complex IV maintains the stability and activity of complex I in mammalian mitochondria (2007), J. Biol. Chem., 282, 17557-17562.
[Cvetkov 2007] Cvetkov, T.L.; Prochaska, L.J. Biophysical and biochemical characterization of reconstituted and purified Rhodobacter sphaeroides cytochrome c oxidase in phospholipid vesicles sheds insight into its functional oligomeric structure (2007), Protein Expr. Purif., 56, 189-196.
[Bundschuh 2009] Bundschuh, F.A.; Hannappel, A.; Anderka, O.; Ludwig, B. Surf1, associated with Leigh syndrome in humans, is a heme-binding protein in bacterial oxidase biogenesis (2009), J. Biol. Chem., 284, 25735-25741.
[Arciello 2010] Arciello, M.; Capo, C.R.; Cozzolino, M.; Ferri, A.; Nencini, M.; Carri, M.T.; Rossi, L. Inactivation of cytochrome c oxidase by mutant SOD1s in mouse motoneuronal NSC-34 cells is independent from copper availability but is because of nitric oxide (2010), J. Neurochem., 112, 183-192.
[Braun 2009] Braun, H.P.; Sunderhaus, S.; Boekema, E.J.; Kouril, R. Chapter 10 purification of the cytochrome C reductase/cytochrome C oxidase super complex of yeast mitochondria (2009), Methods Enzymol., 456, 183-190.
[Cannino 2009] Cannino, G.; Ferruggia, E.; Rinaldi, A.M. Proteins participating to the post-transcriptional regulation of the mitochondrial cytochrome c oxidase subunit IV via elements located in the 3UTR (2009), Mitochondrion, 9, 471-480.
[Ren 2010] Ren, J.C.; Rebrin, I.; Klichko, V.; Orr, W.C.; Sohal, R.S. Cytochrome c oxidase loses catalytic activity and structural integrity during the aging process in Drosophila melanogaster (2010), Biochem. Biophys. Res. Commun., 401, 64-68.
[Kabashima 2010] Kabashima, Y.; Ueda, N.; Sone, N.; Sakamoto, J. Mutation analysis of the interaction of B-type cytochrome c oxidase with its natural substrate cytochrome c-551 (2010), J. Biosci. Bioeng., 109, 325-330.
[Ji 2010] Ji, H.; Das, T.K.; Puustinen, A.; Wikstroem, M.; Yeh, S.R.; Rousseau, D.L. Modulation of the active site conformation by site-directed mutagenesis in cytochrome c oxidase from Paracoccus denitrificans (2010), J. Inorg. Biochem., 104, 318-323.
[Hiser 2013] Hiser, C.; Buhrow, L.; Liu, J.; Kuhn, L.; Ferguson-Miller, S. A conserved amphipathic ligand binding region influences K-path-dependent activity of cytochrome C oxidase (2013), Biochemistry, 52, 1385-1396 .
[Trubitsina 2015] Trubitsina, L.I.; Tishchenko, S.V.; Gabdulkhakov, A.G.; Lisov, A.V.; Zakharova, M.V.; Leontievsky, A.A. Structural and functional characterization of two-domain laccase from Streptomyces viridochromogenes (2015), Biochimie, 112, 151-159 .
[Radin 2015] Radin, I.; Mansilla, N.; Roedel, G.; Steinebrunner, I. The Arabidopsis COX11 homolog is essential for cytochrome c oxidase activity (2015), Front. Plant Sci., 6, 1091 .
[Xie 2014] Xie, H.; Buschmann, S.; Langer, J.D.; Ludwig, B.; Michel, H. Biochemical and biophysical characterization of the two isoforms of cbb3-type cytochrome c oxidase from Pseudomonas stutzeri (2014), J. Bacteriol., 196, 472-482 .
[Svahn 2014] Svahn, E.; Faxen, K.; Gennis, R.B.; Brzezinski, P. Proton pumping by an inactive structural variant of cytochrome c oxidase (2014), J. Inorg. Biochem., 140, 6-11 .
[Liang 2017] Liang, R.; Swanson, J.M.J.; Wikstroem, M.; Voth, G.A. Understanding the essential proton-pumping kinetic gates and decoupling mutations in cytochrome c oxidase (2017), Proc. Natl. Acad. Sci. USA, 114, 5924-5929 .
[Bjoerck 2017] Bjoerck, M.; Zhou, S.; Rydstroem Lundin, C.; Ott, M.; Aedelroth, P.; Brzezinski, P. Reaction of S. cerevisiae mitochondria with ligands Kinetics of CO and O2 binding to flavohemoglobin and cytochrome c oxidase (2017), Biochim. Biophys. Acta, 1858, 182-188 .
[Shinzawa-Itoh 2019] Shinzawa-Itoh, K.; Sugimura, T.; Misaki, T.; Tadehara, Y.; Yamamoto, S.; Hanada, M.; Yano, N.; Nakagawa, T.; Uene, S.; Yamada, T.; Aoyama, H.; Yamashita, E.; Tsukihara, T.; Yoshikawa, S.; Muramoto, K. Monomeric structure of an active form of bovine cytochrome c oxidase (2019), Proc. Natl. Acad. Sci. USA, 116, 19945-19951 .